HPV E6 modulates MARCHF8 activity to down-regulate TRAIL-R1 and TRAIL-R2 (Human--HPV)
Organism: Homo sapiens, Human papillomavirus 16
Type: Gene Ontology causal activity model
Gene products: E6, MARCHF8, TNFRSF10A, TNFRSF10B

Activities:
1. transcription regulator activator activity, enabled by E6 [direct assay: PMID 36867660]
   occurs in: host cell nucleus [PMID 14645580]
   part of: positive regulation of transcription by RNA polymerase II [PMID 21139582]
   indirectly positively regulates (+) step 2 (MARCHF8 ubiquitin protein ligase activity) [direct assay: PMID 36867660]

2. ubiquitin protein ligase activity, enabled by MARCHF8 [mutant phenotype: PMID 36867660]
   input: TNFRSF10A [PMID 36867660]; TNFRSF10B [PMID 36867660]
   occurs in: host cell plasma membrane [PMID 36867660]
   part of: proteasome-mediated ubiquitin-dependent protein catabolic process [PMID 36867660]
   directly negatively regulates (-) step 4 (TNFRSF10A signaling receptor activity) [mutant phenotype: PMID 36867660]; step 3 (TNFRSF10B TRAIL receptor activity) [mutant phenotype: PMID 36867660]

3. TRAIL receptor activity, enabled by TNFRSF10B [direct assay: PMID 28362429]
   occurs in: plasma membrane [PMID 17462628]
   part of: TRAIL-activated apoptotic signaling pathway [PMID 21785459]

4. signaling receptor activity, enabled by TNFRSF10A [author statement without traceable support: PMID 19090789]
   occurs in: plasma membrane [PMID 22240897]
   part of: TRAIL-activated apoptotic signaling pathway [PMID 9430228]